Text mining of the figure suggests these Homo sapiens genes: ADIPOR2, ADIPOR1, ASAH2, SYMPK, PBK, MBTPS1

Caption: Schematic illustration highlighting the effect of the sphingolipid pathway on the mediator of flow‐induced dilation (FID). Shear stress from increased blood flow results in the formation and release of nitric oxide (NO) or hydrogen peroxide (H2O2) in adults without coronary artery disease (CAD) versus those with CAD, respectively. Inhibition of neutral ceramidase (NCdase) favors ceramide accumulation favoring FID mediated by H2O2. Likewise, preventing formation of intracellular sphingosine‐1‐phosphate (S1P) through inhibition of sphingosine kinase (SpK) also results in H2O2‐dependent dilation in vessels from patients without CAD. Overexpression of NCdase, exogenous S1P, or adiponectin, or activation of adiponectin receptors, restores NO‐dependent dilation in arterioles from patients with CAD. Adiponectin, or the nonselective adiponectin receptors 1 and 2 (AdipoR1/R2) agonist AdipoRon, is capable of either activating NCdase or has intrinsic ceramidase activity allowing for the hydrolysis of ceramide.
Paper: Manipulation of the Sphingolipid Rheostat Influences the Mediator of Flow‐Induced Dilation in the Human Microvasculature. Mary E. Schulz, et al. J Am Heart Assoc. 2019 Sep 3;8(17):e013153. PMC6755855, F7
Pathway figure: Schematic illustration highlighting the effect of the sphingolipid pathway on the mediator of flow‐induced dilation (FID)
